Base Excision Repair (BER) (SPIKE map) (part 1 of 2)

Organism: Homo sapiens

Base excision repair (BER) is primarily responsible for removing small, non-helix distorting base lesions from the genome.Small deoxynucleotide (dN) lesions are likely the most widespread type of damage to the DNA. Such lesions result from several chemical processes. Base deamination produces uracil from cytosine; purine dNs are prone to spontaneous hydrolysis of their N-glycosidic bond, resulting in abasic (apurinic/apyrimidinic (AP) sites; oxidation of DNA can lead to formation of many modified nucleobases; and ring nitrogens and exocyclic groups of nucleobases are sites of electrophilic addition. The core base excision repair pathway requires the function of only four proteins: DNA glycosylase, an apurinic/apyrimidinic (AP) endonuclease or AP DNA lyase, a DNA polymerase, and a DNA ligase. The initial step in BER uses DNA glycosylases, which cleave the N-glycosyl bond between the sugar and the base, thus releasing the damaged base to form AP site. In addition to catalyzing the cleavage of N-glycosydic bonds, some glycosylases are bifunctional having an additional AP lyase activity. Processing of the AP site by AP endonuclease or AP lyase resulted in a single-strand break (SSB). Accessory proteins such as poly(ADP-ribose)polymerase-1 (PARP1) and XRCC1 aid in the continuation of the repair process by the recruitment and complexes-forming with repair proteins at the SSBs, and by chromatin modification. DNA polymerase beta (POLB) catalyzed the release of the 5’-terminal deoxyribophosphate (dRP) from the incised AP site. Excision of the damaged base, leaving only a one-nucleotide gap (the appropriate “missing” nucleotide is latter inserted by a DNA polymerase) has been referred to as short-patch (SP)-BER. When the repair patch size is of 2-10 deoxynucleotides it has been referred to as long-patch (LP)-BER). In this case, several enzymes (PCNA, FEN1 and POLB and/or POLD/POLE) act together to remove a blocking terminus that resulted from specific kind of damage to the ribose-phosphates backbone, and to excise and then polymerize a short stretch of nucleotides. The final step of BER entails ligation of the remaining nick, by either LIG1 alone or LIG3–XRCC1 complex. Two additional notes: 1). APEX1 is the main AP endonuclease of the mammalians’ BER. In addition to its central role in BER it has a pleiotropic role in controlling cellular response to oxidative stress, as a transcriptional regulator of various transcription factors or to cell survival or to cell-cycle arrest (NFkB, EGR1, TP53, and HIF1). 2). XPC-RAD26B and Muts-alpha are protein complexes involved the nucleotide excision repair pathway and mismatch repair pathway respectively. It had been shown that these complexes are also involved and promote BER.

Compartments: SPIKE_cell

Species
- Active_NEIL2: GeneID 252969
- Active_MPG: GeneID 4350
- Active_TXN: GeneID 7295
- Active_HMGB1: GeneID 3146
- Active_GLRX: GeneID 2745
- Active_BLM: GeneID 641
- Active_MGMT: GeneID 4255
- Active_MBD4: GeneID 8930
- Active_CCNO: GeneID 10309
- Active_OGG1: GeneID 4968
- Active_RPA1: GeneID 6117
- Active_RPA2: GeneID 6118
- Active_PTH: GeneID 5741
- Active_WRN: GeneID 7486
- Active_MAP3K5: GeneID 4217
- Active_AKT1: GeneID 207
- Active_RECQL4: GeneID 9401
- Active_ATR: GeneID 545
- Active_MUTYH: GeneID 4595
- Active_ATM: GeneID 472
- Active_SIRT1: GeneID 23411
- Active_SMUG1: GeneID 23583
- Active_TREX1: GeneID 11277
- Active_CAPN1: GeneID 823
- Active_EGR1: GeneID 1958
- Active_XRCC1: GeneID 7515
- Active_EP300: GeneID 2033
- Active_ERCC5: GeneID 2073
- Active_CDKN1A: GeneID 1026
- Active_TRAF6: GeneID 7189
- Active_UNG: GeneID 7374
- Active_PCNA: GeneID 5111
- Active_NEIL1: GeneID 79661
- Active_YBX1: GeneID 4904
- Active_PARP2: GeneID 10038
- Active_PTEN: GeneID 5728
- Active_POLB: GeneID 5423
- Active_APEX1: GeneID 328
- Active_POLL: GeneID 27343
- Active_TOP1: GeneID 7150
- Active_TDP1: GeneID 55775
- Active_SIRT6: GeneID 51548
- Active_CHEK1: GeneID 1111
- Active_NEIL3: GeneID 55247
- Active_APC: GeneID 324
- Active_APLF: GeneID 200558
- Active_TDG: GeneID 6996
- Active_TP53: GeneID 7157
- Active_LIG3: GeneID 3980
- Active_NTHL1: GeneID 4913
- Active_FEN1: GeneID 2237
- Active_APTX: GeneID 54840
- Active_FOS: GeneID 2353
- Active_ALKBH1: GeneID 8846
- Active_PARP1: GeneID 142
- Active_HIST1H1A: GeneID 3024
- Active_HIST1H1B: GeneID 3009
- Active_HIST1H1C: GeneID 3006
- Active_HIST1H1D: GeneID 3007
- Active_HIST1H1E: GeneID 3008
- Active_HIST1H1T: GeneID 3010
- Active_HIST4H4: GeneID 121504
- Active_HIST1H4F: GeneID 8361
- Active_HIST1H4A: GeneID 8359
- Active_HIST1H4B: GeneID 8366
- Active_HIST1H4C: GeneID 8364
- Active_HIST1H4D: GeneID 8360
- Active_HIST1H4E: GeneID 8367
- Active_HIST1H4H: GeneID 8365
- Active_HIST1H4I: GeneID 8294
- Active_HIST1H4J: GeneID 8363
- Active_HIST1H4K: GeneID 8362
- Active_HIST1H4L: GeneID 8368
- Active_HIST2H4A: GeneID 8370
- Active_HIST2H4B: GeneID 554313
- Active_HIST3H2BB: GeneID 128312
- Active_HIST1H2BM: GeneID 8342
- Active_HIST1H2BA: GeneID 255626
- Active_HIST1H2BC: GeneID 8347
- Active_HIST1H2BD: GeneID 3017
- Active_HIST1H2BE: GeneID 8344
- Active_HIST1H2BF: GeneID 8343
- Active_HIST1H2BG: GeneID 8339
- Active_HIST1H2BH: GeneID 8345
- Active_HIST1H2BI: GeneID 8346
- Active_HIST1H2BJ: GeneID 8970
- Active_HIST1H2BK: GeneID 85236
- Active_HIST1H2BL: GeneID 8340
- Active_HIST1H2BN: GeneID 8341
- Active_HIST2H2BE: GeneID 8349
- Active_HIST2H2BF: GeneID 440689
- Active_HIST2H3C: GeneID 126961
- Active_HIST1H3A: GeneID 8350
- Active_HIST1H3B: GeneID 8358
- Active_HIST1H3C: GeneID 8352
- Active_HIST1H2AD: GeneID 3013
- Active_HIST1H3E: GeneID 8353
- Active_HIST1H3F: GeneID 8968
- Active_HIST1H3G: GeneID 8355
- Active_HIST1H3H: GeneID 8357
- Active_HIST1H3I: GeneID 8354
- Active_HIST1H3J: GeneID 8356
- Active_H3F3A: GeneID 3020
- Active_H3F3B: GeneID 3021
- Active_HIST2H3A: GeneID 333932
- Active_HIST2H3D: GeneID 653604
- Active_H2AFY: GeneID 9555
- Active_H2AFX: GeneID 3014
- Active_HIST1H2AA: GeneID 221613
- Active_H2AFZ: GeneID 3015
- Active_H2AFB1: GeneID 474382
- Active_H2AFB2: GeneID 474381
- Active_H2AFY2: GeneID 55506
- Active_H2AFB3: GeneID 83740
- Active_H2AFJ: GeneID 55766
- Active_H2AFV: GeneID 94239
- Glutathione
- H2O2
- Single Stranded DNA: symbol ssDNA; fixed
- Damaged DNA bases: symbol Damaged_DNA_bases; fixed
- Reactive Oxygen/Nitrogen Species/: symbol ROS_RNS; fixed
- Short-patch base excision repair: symbol SP_BER; fixed
- Single Strand Break: symbol SSB; fixed
- Long-patch base excision repair: symbol LP_BER; fixed
- A-purynic A-pyrimidinic sites: symbol AP; fixed
- alkylating agents: symbol alkylating_agents; fixed
- Damage processing: symbol Damage_processing; fixed
- End of the repair process: symbol End_of_the_repair_process; fixed
- Active_DNA polymerase epsilon [nucleoplasm]: symbol Active_DNA_polymerase_epsilon
- Active_ATR-ATRIP [nucleoplasm]: symbol Active_ATR_ATRIP; GeneID 545
- Active_mitochondrial DNA polymerase gamma: symbol Active_mitochondrial_POLG
- Active_Hypoxia-inducible factor alpha-beta heterdimer: symbol Active_HIF
- Active_PCNA-RFC: symbol Active_PCNA_RFC; GeneID 5111
- Active_Replication Protein A: symbol Active_RPA; GeneID 6117; GeneID 6118
- Active_911: symbol Active_911_complex
- Active_LIG3-XRCC1: symbol Active_LIG3_XRCC1; GeneID 3980; GeneID 7515
- Active_Nuclear factor kappa-B: symbol Active_NFkB
- Active_MSH2-MSH6: symbol Active_MutS_alpha_complex
- Active_AP-1 JUN:FOS: symbol Active_AP_1_I
- Active_DNA Polymerase delta tetramer [nucleoplasm]: symbol Active_DNA_Polymerase_delta_tetramer
- Active_XPC-HARD23B: symbol Active_XPC_HRAD23B
- Active_DNA-PK: symbol Active_DNA_PK
- Active_single stranded DNA: symbol Active_ssDNA_RPA; GeneID CEN:E-000001; GeneID 6117; GeneID 6118
- Active_NF-Y (trimer) transcription factor: symbol Active_NF_Y
- Active_Replication Factor C: symbol Active_RFC
- Histone H1 family: symbol H1; GeneID 3024; GeneID 3009; GeneID 3006; GeneID 3007; GeneID 3008; GeneID 3010
- DNA glycosylases: symbol DNA_glycosylases; GeneID 6996; GeneID 23583; GeneID 4350; GeneID 4968; GeneID 4595; GeneID 7374; GeneID 55247; GeneID 10309
- H4 histones: symbol H4; GeneID 121504; GeneID 8361; GeneID 8359; GeneID 8366; GeneID 8364; GeneID 8360; GeneID 8367; GeneID 8365
- histone H2B family: symbol H2B; GeneID 128312; GeneID 8342; GeneID 255626; GeneID 8347; GeneID 3017; GeneID 8344; GeneID 8343; GeneID 8339
- histone H3: symbol H3; GeneID 126961; GeneID 8350; GeneID 8358; GeneID 8352; GeneID 3013; GeneID 8353; GeneID 8968; GeneID 8355
- H2A histone family: symbol H2A; GeneID 9555; GeneID 3014; GeneID 221613; GeneID 3015; GeneID 474382; GeneID 474381; GeneID 55506; GeneID 83740
- NonActive_AKT1: GeneID 207
- NonActive_POLB: GeneID 5423
- NonActive_FEN1: GeneID 2237
- NonActive_Hypoxia-inducible factor alpha-beta heterdimer: symbol NonActive_HIF
- NonActive_Nuclear factor kappa-B: symbol NonActive_NFkB
- NonActive_WRN: GeneID 7486
- NonActive_NEIL1: GeneID 79661
- NonActive_PARP1: GeneID 142
- NonActive_YBX1: GeneID 4904
- NonActive_NEIL2: GeneID 252969
- NonActive_TRAF6: GeneID 7189
- NonActive_OGG1: GeneID 4968
- NonActive_PTEN: GeneID 5728
- NonActive_PARP2: GeneID 10038
- NonActive_TDP1: GeneID 55775
- NonActive_APEX1: GeneID 328
- NonActive_TDG: GeneID 6996
- NonActive_911: symbol NonActive_911_complex
- NonActive_DNA Polymerase delta tetramer [nucleoplasm]: symbol NonActive_DNA_Polymerase_delta_tetramer
- NonActive_MAP3K5: GeneID 4217
- NonActive_EGR1: GeneID 1958
- NonActive_TP53: GeneID 7157
- NonActive_FOS: GeneID 2353
- NonActive_ATR-ATRIP [nucleoplasm]: symbol NonActive_ATR_ATRIP; GeneID 545
- NonActive_AP-1 JUN:FOS: symbol NonActive_AP_1_I
- NonActive_PCNA: GeneID 5111
- NonActive_CHEK1: GeneID 1111
- NonActive_MUTYH: GeneID 4595
- NonActive_HIST2H3C: GeneID 126961
- NonActive_HIST1H3A: GeneID 8350
- NonActive_HIST1H3B: GeneID 8358
- NonActive_HIST1H3C: GeneID 8352
- NonActive_HIST1H2AD: GeneID 3013
- NonActive_HIST1H3E: GeneID 8353
- NonActive_HIST1H3F: GeneID 8968
- NonActive_HIST1H3G: GeneID 8355
- NonActive_HIST1H3H: GeneID 8357
- NonActive_HIST1H3I: GeneID 8354
- NonActive_HIST1H3J: GeneID 8356
- NonActive_H3F3A: GeneID 3020
- NonActive_H3F3B: GeneID 3021
- NonActive_HIST2H3A: GeneID 333932
- NonActive_HIST2H3D: GeneID 653604
- NonActive_SMUG1: GeneID 23583
- NonActive_MPG: GeneID 4350
- NonActive_UNG: GeneID 7374
- NonActive_NEIL3: GeneID 55247
- NonActive_CCNO: GeneID 10309
- NonActive_MBD4: GeneID 8930
- NonActive_NTHL1: GeneID 4913
- NonActive_H2AFY: GeneID 9555
- NonActive_H2AFX: GeneID 3014
- NonActive_HIST1H2AA: GeneID 221613
- NonActive_H2AFZ: GeneID 3015
- NonActive_H2AFB1: GeneID 474382
- NonActive_H2AFB2: GeneID 474381
- NonActive_H2AFY2: GeneID 55506
- NonActive_H2AFB3: GeneID 83740
- NonActive_H2AFJ: GeneID 55766
- NonActive_H2AFV: GeneID 94239
- NonActive_HIST4H4: GeneID 121504
- NonActive_HIST1H4F: GeneID 8361
- NonActive_HIST1H4A: GeneID 8359
- NonActive_HIST1H4B: GeneID 8366
- NonActive_HIST1H4C: GeneID 8364
- NonActive_HIST1H4D: GeneID 8360
- NonActive_HIST1H4E: GeneID 8367
- NonActive_HIST1H4H: GeneID 8365
- NonActive_HIST1H4I: GeneID 8294
- NonActive_HIST1H4J: GeneID 8363
- NonActive_HIST1H4K: GeneID 8362
- NonActive_HIST1H4L: GeneID 8368
- NonActive_HIST2H4A: GeneID 8370
- NonActive_HIST2H4B: GeneID 554313
- NonActive_HIST3H2BB: GeneID 128312
- NonActive_HIST1H2BM: GeneID 8342
- NonActive_HIST1H2BA: GeneID 255626
- NonActive_HIST1H2BC: GeneID 8347
- NonActive_HIST1H2BD: GeneID 3017
- NonActive_HIST1H2BE: GeneID 8344
- NonActive_HIST1H2BF: GeneID 8343
- NonActive_HIST1H2BG: GeneID 8339
- NonActive_HIST1H2BH: GeneID 8345
- NonActive_HIST1H2BI: GeneID 8346
- NonActive_HIST1H2BJ: GeneID 8970
- NonActive_HIST1H2BK: GeneID 85236
- NonActive_HIST1H2BL: GeneID 8340
- NonActive_HIST1H2BN: GeneID 8341
- NonActive_HIST2H2BE: GeneID 8349
- NonActive_HIST2H2BF: GeneID 440689
- NonActive_HIST1H1A: GeneID 3024
- NonActive_HIST1H1B: GeneID 3009
- NonActive_HIST1H1C: GeneID 3006
- NonActive_HIST1H1D: GeneID 3007
- NonActive_HIST1H1E: GeneID 3008
- NonActive_HIST1H1T: GeneID 3010
- mRNA_APEX1: GeneID 328
- mRNA_OGG1: GeneID 4968
- mRNA_PTH: GeneID 5741
- mRNA_FEN1: GeneID 2237
- mRNA_CDKN1A: GeneID 1026
- mRNA_RECQL4: GeneID 9401

Reactions
1. DNA polymerase epsilon [nucleoplasm]_containment: (nothing) => Active_DNA polymerase epsilon [nucleoplasm]
2. ATR-ATRIP [nucleoplasm]_containment: Active_ATR <=> Active_ATR-ATRIP [nucleoplasm]
3. mitochondrial DNA polymerase gamma_containment: (nothing) => Active_mitochondrial DNA polymerase gamma
4. Hypoxia-inducible factor alpha-beta heterdimer_containment: (nothing) => Active_Hypoxia-inducible factor alpha-beta heterdimer
5. PCNA-RFC_containment: Active_PCNA <=> Active_PCNA-RFC
6. Replication Protein A_containment: Active_RPA1 + Active_RPA2 <=> Active_Replication Protein A
7. 911_containment: (nothing) => Active_911
8. LIG3-XRCC1_containment: Active_LIG3 + Active_XRCC1 <=> Active_LIG3-XRCC1
9. Nuclear factor kappa-B_containment: (nothing) => Active_Nuclear factor kappa-B
10. MSH2-MSH6_containment: (nothing) => Active_MSH2-MSH6
11. AP-1 JUN:FOS_containment: (nothing) => Active_AP-1 JUN:FOS
12. DNA Polymerase delta tetramer [nucleoplasm]_containment: (nothing) => Active_DNA Polymerase delta tetramer [nucleoplasm]
13. XPC-HARD23B_containment: (nothing) => Active_XPC-HARD23B
14. DNA-PK_containment: (nothing) => Active_DNA-PK
15. single stranded DNA_containment: Active_RPA1 + Active_RPA2 <=> Active_single stranded DNA
16. NF-Y (trimer) transcription factor_containment: (nothing) => Active_NF-Y (trimer) transcription factor
17. Replication Factor C_containment: (nothing) => Active_Replication Factor C
18. Regulation_of_PTEN_on_AKT1_using_Indirect: NonActive_AKT1 => Active_AKT1
   inhibitor: Active_PTEN
19. Regulation_of_RECQL4_on_POLB_using_Other: NonActive_POLB => Active_POLB
   catalyst: Active_RECQL4
20. Regulation_of_RECQL4_on_FEN1_using_Physical Interaction (conformational transition): NonActive_FEN1 => Active_FEN1
   catalyst: Active_RECQL4
21. Regulation_of_APEX1_on_HIF_using_Other: NonActive_Hypoxia-inducible factor alpha-beta heterdimer => Active_Hypoxia-inducible factor alpha-beta heterdimer
   catalyst: Active_APEX1
22. Regulation_of_Glutathione_on_NFkB_using_Other: NonActive_Nuclear factor kappa-B => Active_Nuclear factor kappa-B
   catalyst: Glutathione
23. Regulation_of_EP300_on_WRN_using_Acetylation: NonActive_WRN => Active_WRN
   catalyst: Active_EP300
24. Regulation_of_TDG_on_AP_using_Physical Interaction (conformational transition): A-purynic A-pyrimidinic sites => A-purynic A-pyrimidinic sites
   catalyst: Active_TDG
25. Regulation_of_WRN_on_NEIL1_using_Physical Interaction (conformational transition): NonActive_NEIL1 => Active_NEIL1
   catalyst: Active_WRN
26. Regulation_of_SSB_on_PARP1_using_Physical Interaction (conformational transition): NonActive_PARP1 => Active_PARP1
   catalyst: Single Strand Break
27. Regulation_of_AKT1_on_YBX1_using_Phosphorylation (phosphorylation): NonActive_YBX1 => Active_YBX1
   catalyst: Active_AKT1
28. Regulation_of_YBX1_on_NEIL2_using_Physical Interaction (conformational transition): NonActive_NEIL2 => Active_NEIL2
   catalyst: Active_YBX1
29. Regulation_of_H2O2_on_TRAF6_using_Other: NonActive_TRAF6 => Active_TRAF6
   catalyst: H2O2
30. Regulation_of_CAPN1_on_OGG1_using_Protein Degradation (degradation): NonActive_OGG1 => Active_OGG1
   inhibitor: Active_CAPN1
31. Regulation_of_EP300_on_FEN1_using_Acetylation: NonActive_FEN1 => Active_FEN1
   inhibitor: Active_EP300
32. Regulation_of_ATM_on_TRAF6_using_Physical Interaction (conformational transition): NonActive_TRAF6 => Active_TRAF6
   catalyst: Active_ATM
33. Regulation_of_APLF_on_PARP1_using_Physical Interaction (conformational transition): NonActive_PARP1 => Active_PARP1
   catalyst: Active_APLF
34. Regulation_of_H2O2_on_PTEN_using_Other: NonActive_PTEN => Active_PTEN
   inhibitor: H2O2
35. Regulation_of_SSB_on_PARP2_using_Physical Interaction (conformational transition): NonActive_PARP2 => Active_PARP2
   catalyst: Single Strand Break
36. Regulation_of_ATR_on_TDP1_using_Phosphorylation (phosphorylation): NonActive_TDP1 => Active_TDP1
   catalyst: Active_ATR
37. Regulation_of_DNA-PK_on_TDP1_using_Phosphorylation (phosphorylation): NonActive_TDP1 => Active_TDP1
   catalyst: Active_DNA-PK
38. Regulation_of_ATM_on_TDP1_using_Phosphorylation (phosphorylation): NonActive_TDP1 => Active_TDP1
   catalyst: Active_ATM
39. Regulation_of_PTEN_on_NFkB_using_Indirect: NonActive_Nuclear factor kappa-B => Active_Nuclear factor kappa-B
   inhibitor: Active_PTEN
40. Regulation_of_911-complex_on_POLB_using_Physical Interaction (conformational transition): NonActive_POLB => Active_POLB
   catalyst: Active_911
41. Regulation_of_AKT1_on_NFkB_using_Phosphorylation (phosphorylation): NonActive_Nuclear factor kappa-B => Active_Nuclear factor kappa-B
   catalyst: Active_AKT1
42. Regulation_of_SSB_on_End of the repair process_using_Other: End of the repair process => End of the repair process
   catalyst: Single Strand Break
43. Regulation_of_AP_on_SSB_using_Other: Single Strand Break => Single Strand Break
   catalyst: A-purynic A-pyrimidinic sites
44. Regulation_of_SIRT1_on_APEX1_using_Deacetylation: NonActive_APEX1 => Active_APEX1
   catalyst: Active_SIRT1
45. Regulation_of_PARP1_on_PARP1_using_PARylation: NonActive_PARP1 => Active_PARP1
   inhibitor: Active_PARP1
46. Regulation_of_BLM_on_FEN1_using_Physical Interaction (conformational transition): NonActive_FEN1 => Active_FEN1
   catalyst: Active_BLM
47. Regulation_of_XPC-HRAD23B_on_TDG_using_Physical Interaction (conformational transition): NonActive_TDG => Active_TDG
   catalyst: Active_XPC-HARD23B
48. Regulation_of_APC_on_POLB_using_Other: NonActive_POLB => Active_POLB
   inhibitor: Active_APC
49. Regulation_of_WRN_on_FEN1_using_Physical Interaction (conformational transition): NonActive_FEN1 => Active_FEN1
   catalyst: Active_WRN
50. Regulation_of_XRCC1_on_POLB_using_Physical Interaction (conformational transition): NonActive_POLB => Active_POLB
   catalyst: Active_XRCC1
51. Regulation_of_ATR_on_911-complex_using_Phosphorylation (phosphorylation): NonActive_911 => Active_911
   catalyst: Active_ATR
52. Regulation_of_POLL_on_AP_using_Other: A-purynic A-pyrimidinic sites => A-purynic A-pyrimidinic sites
   catalyst: Active_POLL
53. Regulation_of_911-complex_on_APEX1_using_Physical Interaction (conformational transition): NonActive_APEX1 => Active_APEX1
   catalyst: Active_911
54. Regulation_of_PCNA_on_DNA Polymerase delta tetramer_using_Physical Interaction (conformational transition): NonActive_DNA Polymerase delta tetramer [nucleoplasm] => Active_DNA Polymerase delta tetramer [nucleoplasm]
   catalyst: Active_PCNA
55. Regulation_of_FEN1_on_Damage processing_using_Other: Damage processing => Damage processing
   catalyst: Active_FEN1
56. Regulation_of_ERCC5_on_Damage processing_using_Other: Damage processing => Damage processing
   catalyst: Active_ERCC5